A drug

Properties:
  Formula: C21H33N3O5S
  Exact mass: 439.2141
  Mol weight: 439.57

Efficacy:
  Antibacterial, Cell wall biosynthesis inhibitor

Targets:
  penicillin binding protein

Pathways of the targets:
  Peptidoglycan biosynthesis (ko00550)

Class:
  Antibacterial
  DG01710  beta-Lactam antibiotic
  DG01713  Penicillin skeleton group
  DG01480  Penicillin
  DG01780  Extended spectrum penicillin

Name of this drug: Pivmecillinam (INN)
KEGG drug D02889
Also called: Amdinocillin pivoxil; Coactabs (TN)

Classification:
  Anatomical Therapeutic Chemical (ATC) classification > J ANTIINFECTIVES FOR SYSTEMIC USE > J01 ANTIBACTERIALS FOR SYSTEMIC USE > J01C BETA-LACTAM ANTIBACTERIALS, PENICILLINS > J01CA Penicillins with extended spectrum > J01CA08 Pivmecillinam
  Drug groups > Antibacterial > DG01710  beta-Lactam antibiotic > DG01713  Penicillin skeleton group > DG01480  Penicillin > DG00523  Pivmecillinam
  Drug groups > Antibacterial > DG01780  Extended spectrum penicillin > DG00523  Pivmecillinam
  Antimicrobials > Antibacterials > Cell wall biosynthesis inhibitor, beta-lactam > Extended spectrum penicillin
  Prodrugs [br08324.html]

Comment:
  Active form of prodrug: Mecillinam
  ATC code: J01CA08
  Chemical structure group: DG00523
  Product (DG00523): D01499<US>

Cross-references:
  CAS: 32886-97-8
  PubChem: 17397046
  LigandBox: D02889
  J-GLOBAL: J17.761J
